Text mining of the figure suggests these Homo sapiens genes: STAT3, PNKP, CGAS, JAK1, STAT1, TYK2, STAT2, IRF3, TNF

Caption: The PNKP-STING-STAT3 axis integrates autophagy/lysosomal machinery and DNA damage (A) An illustration depicting the impact of PNKP targeting on the STAT3 and cGAS-STING pathways, highlighting their crosstalk and feedback loops to potentiate ferroptosis and chemotherapy.Under baseline conditions of cancer cells (No Perturbation), pSTAT3 positively regulates tumor growth, while negatively regulates DNA damage response, the lysosomal-autophagic activities and ferroptosis. STAT3 activation is negatively regulated by the phosphatases SHP-1/2. We identified an interaction between PNKP and STAT3, which was transiently enhanced upon ferroptosis induction or doxorubicin treatment. This interaction might directly protect pSTAT3 from dephosphorylation and/or indirectly from ferroptosis through transcriptional modulation of ferroptosis protecting genes, such as GPX4, SCD1, FTH1, and of autophagic genes.Depletion/inhibition of PNKP disrupts the DNA repair machinery, leading to increased DNA damage and subsequent STING activation, which in turn enhances the autophagy-lysosomal activities. Simultaneously, the levels of pSTAT3 decrease, possibly due to SHP-2 activation and/or loss of physical protection. Decrease in pSTAT3 further enhances the autophagy-lysosomal machinery and the DNA damage, which potentiate the activity of STING to enhance ferritinophagy, lipid peroxidation, and ferroptotic death. This potentiation is mediated via positive feedback loops and contributes to the potent anti-tumor efficacy of PNKP targeting in combination with the chemotherapeutic drug doxorubicin.(B) The interplay between STAT3 and cGAS-STING pathways. The cGAS-STING (stimulator of interferon genes) pathway is involved in innate immune response and is activated by accumulation of cytosolic DNA fragments produced by DNA damage or microbial infections. The DNA fragments are sensed by cGAS (cyclic GMP-AMP synthase), which synthesizes cGAMP (cyclic GMPAMP) from ATP and GTP to activate STING. Activation of STING at the ER triggers its translocation to the Golgi apparatus and concomitantly the recruitment of TBK1 (TANK-binding kinase 1) and IKKα/β (Inhibitory kappaB kinase). TBK1 phosphorylates the transcription factor IRF3 (interferon regulatory factor 3), which in turn induces transcription of type I interferons (INFβ, α), while IKKα/β phosphorylates IkBα (inhibitor of nuclear factor kappa B), leading to release and activation of NF-kB. Activated NF-kB induces the transcription of inflammatory cytokines, such as TNF, IL-1β, and IL-6. Secreted IFNα/β activates their receptors IFNAR1/2, leading to JAK (Janus kinase)/TYK2 activation and phosphorylation of STAT1/2. The STAT1/2 dimer recruits IRF9 (interferon regulatory factor), translocate to the nucleus and triggers the transcription of ISGs (IFN-stimulated genes) including cGAS, demonstrating the positive feedback loops (dashed brown lines with arrow ends) of this pathway. IL-6 produced in response to NF-kB activation, binds to a cell-surface receptors complex composed of IL-6R and gp130, which in turn activates JAK1/2, leading to STAT3 phosphorylation (Y705), dimerization, and activation of transcription of inflammatory and anti-autophagic genes and of SOCS (suppressor of cytokine signaling), thus highlighting the crosstalk between the STAT3 and STING pathways. SOCSs act as negative feedback (dashed brown lines with circle ends) regulators by inhibiting JAK activity, preventing excessive signaling. STAT3 induces the expression of SOC3, which inhibits IFNα-induced STAT1 phosphorylation and consequently ISG expression, while suppressing the expression of STAT1, IRF7, and IRF9, further demonstrating the interplay between the two pathways. In addition to the role of STING in immune response, it activates autophagy by direct interaction with LC3 [40] and by activation of MITF [67], while STAT3 indirectly regulates autophagy and can suppress MITF [80]
Paper: PNKP targeting engages the autophagic machinery through STING and STAT3 to potentiate ferroptosis and chemotherapy in TNBC. Avi Maimon, et al. Redox Biol. 2025 Oct;86(NA). PMC12336819, F7
Pathway figure: PNKP targeting engages the autophagic machinery through STING and STAT3 to potentiate ferroptosis and chemotherapy in TNBC
